Pathway figure: Wnt Signaling Pathway and ROR2 Receptor in Embryonic Development: An Update Review Article
Paper: Roles of Wnt Signaling Pathway and ROR2 Receptor in Embryonic Development: An Update Review Article. Rui Guo, et al. Epigenet Insights. 2022;15:25168657211064232. PMC8808015, F1
Candidate Homo sapiens genes, from OCR of the figure and alias matching: ROR1, ROR2, LRP6, LRP5, GSK3B, APC, CA12, DAAM1
Candidate Mus musculus genes, from OCR of the figure and alias matching: Ror1, Ror2, Wnt16, Wnt2, Wnt11, Wnt6, Wnt4, Wnt3, Wnt1, Lrp6, Lrp5, Gsk3b, Apc, Daam1

Caption: Signaling pathways involved in CHD. In normal conditions, the Wnt/β-catenin pathway is kept inactive as the β-catenin is complex with APC/Axin complex. When the Wnt or other specific ligands bind with membrane receptors, including frizzled and Ror, or by situations in which APC/Axin become unstable, cascades become activated and increase the free form of β-catenin and is not being phosphorylated, leading to accumulation in the cytoplasm. Eventually, this free β-catenin is associated with nuclease and promotes the expression of several Wnt target genes. APC helps Axin phosphorylate β-catenin and subsequent degradation of β-catenin through ubiquitination if the cell remains inactive. Wnt/β-catenin non-canonical signaling pathway is transduced independent from β-catenin activation. After ligation, Dvl utilizing Daam 1 activates Rho kinase (RhoA). Dvl also activates CaMK, calcineurin, and PKC, resulting in subsequent activation of JNK. The integrity of these pathways leading to cytoskeletal changes and stimulation of cell polarization and mutilations during gastrulation.
